# Microcystic meningioma
Organism: Homo sapiens
Source: DisGeNet, disease

Members (12):
1. AKT1, ALAD, BAP1, CST3, CSTB, CTSL, HES1, MLLT10, NF2, PGR, PTEN, SMO